Reaction: 1,2-Diacyl-sn-glycerol (1-hexadecanoyl,2-(9Z)-octadecenoyl, 16:0/18:1(9Z)) + 1-hexadecanoyl,2-(9Z)-octadecenoyl-sn-glycerol 3-phosphate = Triacylglycerol (16:0/18:1(9Z)/18:1(9Z)) + 1-hexadecanoyl-sn-glycero-3-phosphate
Not balanced or not checked.

The same reaction in each source database:
- BiGG: 1-hexadecanoyl-sn-glycerol 3-phosphate + Triacylglycerol (16:0/18:1(9Z)/18:1(9Z)) = 1,2-Diacyl-sn-glycerol (1-hexadecanoyl,2-(9Z)-octadecenoyl, 16:0/18:1(9Z)) + 1-hexadecanoyl,2-(9Z)-octadecenoyl-sn-glycerol 3-phosphate

Names: Phospholipid: diacylglycerol acyltransferase (18:1(9Z))

Source identifiers: BiGG PLDAGAT1601819Z1819Z1
MetaNetX MNXR102915
